# antitoxin MazE1
KEGG ortholog K26981
Symbol: mazE1

Genes in model organisms:
Mycobacterium tuberculosis H37Rv: mazE1
